# Globoside SO3-GalGb4Cer

SwissLipids class SLM:000758312.
Synonyms: beta-D-Gal3S-(1->3)-beta-D-GalNAc-(1->3)-alpha-D-Gal-(1->4)-beta-D-Gal-(1->4)-beta-D-Glc-(1<->1')-Cer(1-)
Parent class: Globoside
Formula: C36H59N2O31S
SMILES: [C@H]([C@@H](*)O)(NC(*)=O)CO[C@@H]1O[C@@H]([C@@H](O[C@@H]2O[C@@H]([C@H](O[C@@H]3[C@@H]([C@@H](O[C@H]4[C@@H]([C@H]([C@@H](O)[C@H](O4)CO)O[C@@H]5O[C@@H]([C@H](O)[C@@H]([C@H]5O)OS(=O)(=O)[O-])CO)NC(C)=O)[C@H]([C@H](O3)CO)O)O)[C@@H]([C@H]2O)O)CO)[C@@H]([C@H]1O)O)CO
ChEBI: CHEBI:141113
Subclasses: Globoside SO3-GalGb4Cer (d18:0); Globoside SO3-GalGb4Cer (d18:1(4E)); Globoside SO3-GalGb4Cer (t18:0)